Picryl Chloride
Mus musculus, Comparative Toxicogenomics Database, MeSH D010853

Picryl Chloride results in increased expression of mRNA:
- Il4, Ngf (PMID 21804303)
- Ifng (PMID 12484431)
- Il12b (PMID 11708898)
- Il18 (PMID 20381601)

Picryl Chloride results in increased expression of protein:
- Il18, Il1b, Il6 (PMID 15734285)
- Ifng (PMID 16442096)
- Il4 (PMID 12188032)

Picryl Chloride results in increased secretion of protein:
- Il18 (PMID 20381601)
- Mmp2 (PMID 16945185)

Picryl Chloride results in increased phosphorylation of protein:
- Jun, Mapk8 (PMID 20381601)

Picryl Chloride results in decreased expression of:
- Ifng (PMID 23817207)

Picryl Chloride results in increased expression of:
- Il4 (PMID 23817207)

Picryl Chloride results in increased activity of protein:
- Mpo (PMID 16442096)

Interactions in context:
- Cyclosporine promotes the reaction [Picryl Chloride results in increased expression of IFNG protein] (PMID 16442096)
- Particulate Matter analog promotes the reaction [Picryl Chloride results in increased expression of IFNG] (PMID 23817207)
- [Picryl Chloride co-treated with pirinixic acid] results in decreased expression of IFNG protein (PMID 17371993)
- PPARA protein affects the reaction [[Picryl Chloride co-treated with pirinixic acid] results in decreased expression of IFNG protein] (PMID 17371993)
- Vehicle Emissions analog promotes the reaction [Picryl Chloride results in increased expression of IFNG] (PMID 23817207)
- [Picryl Chloride co-treated with pirinixic acid] results in decreased expression of IL10 protein (PMID 17371993)
- PPARA protein affects the reaction [[Picryl Chloride co-treated with pirinixic acid] results in decreased expression of IL10 protein] (PMID 17371993)
- [Picryl Chloride co-treated with pirinixic acid] results in decreased expression of IL12B protein (PMID 17371993)
- PPARA protein affects the reaction [[Picryl Chloride co-treated with pirinixic acid] results in decreased expression of IL12B protein] (PMID 17371993)
- IL12RB2 protein results in increased susceptibility to Picryl Chloride (PMID 18725520)
- Cyclosporine inhibits the reaction [Picryl Chloride results in increased expression of IL18 protein] (PMID 16442096)
- Prednisolone inhibits the reaction [Picryl Chloride results in increased expression of IL18 protein] (PMID 16442096)
- pyrazolanthrone inhibits the reaction [Picryl Chloride results in increased expression of IL18 mRNA] (PMID 20381601)
- pyrazolanthrone inhibits the reaction [Picryl Chloride results in increased secretion of IL18 protein] (PMID 20381601)
- Rolipram inhibits the reaction [Picryl Chloride results in increased expression of IL18 protein] (PMID 16442096)
- Cyclosporine inhibits the reaction [Picryl Chloride results in increased expression of IL1B protein] (PMID 16442096)
- [Picryl Chloride co-treated with pirinixic acid] results in decreased expression of IL1B protein (PMID 17371993)
- PPARA protein affects the reaction [[Picryl Chloride co-treated with pirinixic acid] results in decreased expression of IL1B protein] (PMID 17371993)
- Prednisolone inhibits the reaction [Picryl Chloride results in increased expression of IL1B protein] (PMID 16442096)
- Rolipram inhibits the reaction [Picryl Chloride results in increased expression of IL1B protein] (PMID 16442096)
- bu-zhong-yi-qi-tang inhibits the reaction [Picryl Chloride results in increased expression of IL4 protein] (PMID 12188032)
- Cyclosporine inhibits the reaction [Picryl Chloride results in increased expression of IL4 protein] (PMID 16442096)
- Dexamethasone inhibits the reaction [Picryl Chloride results in increased expression of IL4 mRNA] (PMID 21804303)
- Particulate Matter analog promotes the reaction [Picryl Chloride results in increased expression of IL4] (PMID 23817207)
- [Picryl Chloride co-treated with pirinixic acid] results in decreased expression of IL4 protein (PMID 17371993)
- PPARA protein affects the reaction [[Picryl Chloride co-treated with pirinixic acid] results in decreased expression of IL4 protein] (PMID 17371993)
- Prednisolone inhibits the reaction [Picryl Chloride results in increased expression of IL4 protein] (PMID 16442096)
- Rolipram inhibits the reaction [Picryl Chloride results in increased expression of IL4 protein] (PMID 16442096)
- Vehicle Emissions analog promotes the reaction [Picryl Chloride results in increased expression of IL4] (PMID 23817207)
- Prednisolone inhibits the reaction [Picryl Chloride results in increased expression of IL6 protein] (PMID 16442096)
- Rolipram inhibits the reaction [Picryl Chloride results in increased expression of IL6 protein] (PMID 16442096)
- Glycyrrhizic Acid inhibits the reaction [Picryl Chloride results in increased secretion of MMP2 protein] (PMID 16945185)
- saikosaponin D affects the reaction [Picryl Chloride results in increased secretion of MMP2 protein] (PMID 16945185)
- Cyclosporine inhibits the reaction [Picryl Chloride results in increased activity of MPO protein] (PMID 16442096)
- Prednisolone inhibits the reaction [Picryl Chloride results in increased activity of MPO protein] (PMID 16442096)
- Rolipram inhibits the reaction [Picryl Chloride results in increased activity of MPO protein] (PMID 16442096)
- PPARA protein affects the reaction [[Picryl Chloride co-treated with pirinixic acid] results in decreased expression of TNF protein] (PMID 17371993)
- TLR2 protein affects the reaction [TLR4 protein results in increased susceptibility to Picryl Chloride] (PMID 18725520)
- TLR4 protein results in increased susceptibility to Picryl Chloride (PMID 18725520)
- [Picryl Chloride co-treated with pirinixic acid] results in decreased expression of TNF protein (PMID 17371993)

Effects on cell and tissue processes:
- Genistein inhibits the reaction [Picryl Chloride results in increased positive regulation of peptidyl-tyrosine phosphorylation], in Langerhans Cells, Cells, Cultured (PMID 10025724)
- Picryl Chloride results in increased positive regulation of peptidyl-tyrosine phosphorylation, in Langerhans Cells, Cells, Cultured (PMID 10025724)
- Picryl Chloride results in increased positive regulation of peptidyl-tyrosine phosphorylation, in Dendritic Cells, Cell Line (PMID 10025724)
- tyrphostin A9 inhibits the reaction [Picryl Chloride results in increased positive regulation of peptidyl-tyrosine phosphorylation], in Langerhans Cells, Cells, Cultured (PMID 10025724)
- tyrphostin A9 inhibits the reaction [Picryl Chloride results in increased positive regulation of peptidyl-tyrosine phosphorylation], in Dendritic Cells, Cell Line (PMID 10025724)
